5-deoxy-glucuronate isomerase
Rhea reaction RHEA:25840

Enzyme classification: EC 5.3.1.30, 5-deoxy-glucuronate isomerase
Equation: 5-deoxy-D-glucuronate = 5-dehydro-2-deoxy-D-gluconate
Participants:
- 5-deoxy-D-glucuronate: CHEBI:58852; formula C6H9O6, charge -1; SMILES O=C[C@H](O)[C@@H](O)[C@H](O)CC(=O)[O-]
- 5-dehydro-2-deoxy-D-gluconate: CHEBI:16669; formula C6H9O6, charge -1; SMILES O=C([O-])C[C@@H](O)[C@H](O)C(=O)CO
Reaction SMILES (left to right): O=C[C@H](O)[C@@H](O)[C@H](O)CC(=O)[O-]>>O=C([O-])C[C@@H](O)[C@H](O)C(=O)CO
Status: approved, chemically balanced.
Gene Ontology function: GO:0102482 5-deoxy-D-glucuronate isomerase activity
Cross-references: KEGG R08503; MetaCyc RXN-14150

Enzymes curated in Swiss-Prot (14 proteins, 14 organisms):
- Bacillus subtilis (strain 168): iolB, 5-deoxy-glucuronate isomerase (P42413; experimental; PMID:18310071)
- Bacillus licheniformis (strain ATCC 14580 / DSM 13 / JCM 2505 / CCUG 7422 / NBRC 12200 / NCIMB 9375 / NCTC 10341 / NRRL NRS-1264 / Gibson 46): iolB, 5-deoxy-glucuronate isomerase (Q65D01; by sequence model)
- Bacillus subtilis subsp. natto: iolB, 5-deoxy-glucuronate isomerase (A7BJC5; by sequence model)
- Bacillus velezensis (strain DSM 23117 / BGSC 10A6 / LMG 26770 / FZB42) (Bacillus amyloliquefaciens subsp. plantarum): iolB, 5-deoxy-glucuronate isomerase (A7ZAI0; by sequence model)
- Geobacillus kaustophilus (strain HTA426): iolB, 5-deoxy-glucuronate isomerase (Q5KYR2; by sequence model)
- Geobacillus thermodenitrificans (strain NG80-2): iolB, 5-deoxy-glucuronate isomerase (A4IPB4; by sequence model)
- Halalkalibacterium halodurans (strain ATCC BAA-125 / DSM 18197 / FERM 7344 / JCM 9153 / C-125) (Bacillus halodurans): iolB, 5-deoxy-glucuronate isomerase (Q9KAG7; by sequence model)
- Lacticaseibacillus casei (Lactobacillus casei): iolB, 5-deoxy-glucuronate isomerase (A5YBJ4; by sequence model)
- Listeria innocua serovar 6a (strain ATCC BAA-680 / CLIP 11262): iolB, 5-deoxy-glucuronate isomerase (Q92EQ6; by sequence model)
- Listeria monocytogenes serotype 4a (strain HCC23): iolB, 5-deoxy-glucuronate isomerase (B8DCT7; by sequence model)
- Listeria monocytogenes serotype 4b (strain CLIP80459): iolB, 5-deoxy-glucuronate isomerase (C1KZA0; by sequence model)
- Listeria monocytogenes serotype 4b (strain F2365): iolB, 5-deoxy-glucuronate isomerase (Q723T0; by sequence model)
- Listeria monocytogenes serovar 1/2a (strain ATCC BAA-679 / EGD-e): iolB, 5-deoxy-glucuronate isomerase (Q8Y9Y3; by sequence model)
- Shouchella clausii (strain KSM-K16) (Alkalihalobacillus clausii): iolB, 5-deoxy-glucuronate isomerase (Q5WKZ0; by sequence model)

Literature: PMID:18310071
